# nitric-oxide:ferricytochrome-c2 oxidoreductase
KEGG reaction R00784

## Equation
Nitric oxide + H2O + Ferricytochrome c2 <=> Nitrite + Ferrocytochrome c2 + H+

## Compounds
* H2O (C00001, H2O)
* H+ (C00080, H)
* Nitrite (C00088, HNO2)
* Nitric oxide (C00533, NO)
* Ferricytochrome c2 (C00997)
* Ferrocytochrome c2 (C01000)

## Substrate-product pairs
* Nitrite / Nitric oxide (RC00086)

## Enzymes
* 1.9.6.1 nitrate reductase (cytochrome) (EC 1.7.2.1)
